Reaction: 15-cis-phytoene:acceptor oxidoreductase
KEGG reaction R09692

Equation:
15-cis-Phytoene + Acceptor <=> all-trans-Phytofluene + Reduced acceptor

Compounds:
- Acceptor (C00028)
- Reduced acceptor (C00030)
- all-trans-Phytofluene (C05414, C40H62)
- 15-cis-Phytoene (C05421, C40H64)

Substrate-product pairs:
- all-trans-Phytofluene / 15-cis-Phytoene (RC02605)

Pathways:
- Carotenoid biosynthesis (map00906)
- Metabolic pathways (map01100)
- Biosynthesis of secondary metabolites (map01110)

Modules:
- Lycopene biosynthesis, geranylgeranyl-PP => lycopene (M00097)

Enzymes:
- phytoene desaturase (neurosporene-forming) (EC 1.3.99.28)
- phytoene desaturase (zeta-carotene-forming) (EC 1.3.99.29)
- phytoene desaturase (3,4-didehydrolycopene-forming) (EC 1.3.99.30)
- phytoene desaturase (lycopene-forming) (EC 1.3.99.31)

Orthologs:
- phytoene desaturase (crtI, K10027)
- phytoene desaturase (3,4-didehydrolycopene-forming) (AL1, K15745)

Cross-references:
- RHEA: 30606
